Cofactor biosynthesis: Carnitine biosynthesis in an organism that the file does not name
Subsystem of OptFlux repository model iLB1027, a genome-scale metabolic model of an organism that the file does not name. It holds 5 reactions and 4 genes.
The model file names no subsystems; reactions are grouped by the subsystem or pathway that their identifiers have in BiGG, VMH, KEGG or MetaCyc, so a group may be only a fragment of its pathway.

1. Trimethyl lysine methyltransferase (TMLT_c)
   L-Lysine + 3 S-Adenosyl-L-methionine → 3 H+ + 3 S-Adenosyl-L-homocysteine + N6,N6,N6-Trimethyl-L-lysine  (cytoplasm)

2. Trimethyl lysine dioxygenase (TMLOX_m)
   N6,N6,N6-Trimethyl-L-lysine + Oxygen + 2-Oxoglutarate → Succinate + 3-Hydroxy-N6,N6,N6-trimethyl-L-lysine + CO2  (mitochondrion)
   Genes: G_303045

3. 3-hydroxy-trimethyl lysine aldolase (HTMLA_m)
   3-Hydroxy-N6,N6,N6-trimethyl-L-lysine → Glycine + 4-Trimethylammoniobutanal  (mitochondrion)
   Genes: G_307179

4. Trimethylammoniobutanal dehydrogenase (TMABDH1_m)
   4-Trimethylammoniobutanal + H2O + NAD+ → Gamma-Butyrobetaine + NADH + 2 H+  (mitochondrion)
   Genes: G_309080

5. Gamma-butyrobetaine dioxygenase (GBBOX_m)
   Gamma-Butyrobetaine + Oxygen + 2-Oxoglutarate → Succinate + L-Carnitine + CO2  (mitochondrion)
   Genes: G_305305

Genes: G_309080, G_307179, G_305305, G_303045